Relations of Homo sapiens AP1G2-AS1 in Comparative Toxicogenomics Database, through Pathway Commons

AP1G2-AS1 is affected by gold molecular entity [PMID 34973136].